Staphylococcus aureus N315 (BioModels MODEL2007150001): Pyruvate metabolism
Organism: Staphylococcus aureus
31 reactions and 34 genes.
The model assigns no subsystems; reactions are grouped by the KEGG pathway of their KEGG reaction, so a group may be only a fragment of its pathway.

1. (S)-Malate:NADP+ oxidoreductase(oxaloacetate-decarboxylating) (R00214), EC 1.1.1.38, 1.1.1.39
   (S)-Malate + NAD+ <=> Pyruvate + CO2 + NADH  (cytosol)
   Genes: SA1524

2. (S)-Lactate:NAD+ oxidoreductase (R00703), EC 1.1.1.27
   (S)-Lactate + NAD+ <=> Pyruvate + NADH + H+  (cytosol)
   Genes: SA0232 or SA2395

3. (S)-Malate:NADP+ oxidoreductase(oxaloacetate-decarboxylating) (R00216), EC 1.1.1.40
   (S)-Malate + NADP+ <=> Pyruvate + CO2 + NADPH  (cytosol)

4. Pyruvaldehyde:NAD+ oxidoreductase (R00203), EC 1.2.1.22, 1.2.1.23
   Methylglyoxal + NAD+ + H2O <=> Pyruvate + NADH + H+  (cytosol)

5. Pyruvate:ferricytochrome-b1 oxidoreductase (R03145), EC 1.2.5.1
   Ferricytochrome b1 + Pyruvate + H2O <=> Ferrocytochrome b1 + Acetate + CO2  (cytosol)

6. Acetaldehyde:NAD+ oxidoreductase (R00710), EC 1.2.1.3, 1.2.1.5
   Acetaldehyde + NAD+ + H2O <=> Acetate + NADH + H+  (cytosol)
   Genes: SA0162 or SA1736 or SA1924

7. Acetaldehyde:NADP+ oxidoreductase (R00711), EC 1.2.1.4, 1.2.1.5, 1.2.1.-
   Acetaldehyde + NADP+ + H2O <=> Acetate + NADPH + H+  (cytosol)

8. ATP:acetate phosphotransferase (R00315), EC 2.7.2.1, 2.7.2.15
   ATP + Acetate <=> ADP + Acetyl phosphate  (cytosol)
   Genes: SA1533

9. Acetyl-CoA:orthophosphate acetyltransferase (R00230), EC 2.3.1.8
   Acetyl-CoA + Orthophosphate <=> CoA + Acetyl phosphate  (cytosol)
   Genes: SA0545

10. Acetyl phosphate phosphohydrolase (R00317), EC 3.6.1.7
   Acetyl phosphate + H2O <=> Acetate + Orthophosphate  (cytosol)
   Genes: SA1236

11. Acetate:CoA ligase (AMP-forming) (R00316), EC 6.2.1.1
   ATP + Acetate <=> Diphosphate + Acetyl adenylate  (cytosol)
   Genes: SA1554 or SA2402

12. Acetyl adenylate:CoA ligase (AMP-forming) (R00236), EC 6.2.1.1
   Acetyl adenylate + CoA <=> AMP + Acetyl-CoA  (cytosol)
   Genes: SA1554 or SA2402

13. acetaldehyde:NAD+ oxidoreductase (CoA-acetylating) (R00228), EC 1.2.1.10
   Acetaldehyde + CoA + NAD+ <=> Acetyl-CoA + NADH + H+  (cytosol)
   Genes: SA0143

14. acetyl-CoA:enzyme N6-(dihydrolipoyl)lysine S-acetyltransferase (R02569), EC 2.3.1.12
   Acetyl-CoA + Dihydrolipoamide <=> CoA + S-Acetyldihydrolipoamide  (cytosol)
   Genes: SA0945

15. 2-(alpha-Hydroxyethyl)thiamine diphosphate:lipoamide (R03270), EC 1.2.4.1
   2-(alpha-Hydroxyethyl)thiamine diphosphate + Lipoamide <=> S-Acetyldihydrolipoamide + Thiamin diphosphate  (cytosol)
   Genes: SA0943-1 or SA0944

16. pyruvate:thiamin diphosphate acetaldehydetransferase (R00014), EC 1.2.4.1, 2.2.1.6, 4.1.1.1
   2-(alpha-Hydroxyethyl)thiamine diphosphate + CO2 <=> Thiamin diphosphate + Pyruvate  (cytosol)
   Genes: SA0943-1 or SA0944 or SA1859 or SA1860 or SA2008

17. Acetyl-CoA:formate C-acetyltransferase (R00212), EC 2.3.1.54
   Acetyl-CoA + Formate <=> CoA + Pyruvate  (cytosol)
   Genes: SA0218

18. ATP:pyruvate O2-phosphotransferase (R00200), EC 2.7.1.40
   ATP + Pyruvate <=> ADP + Phosphoenolpyruvate  (cytosol)
   Genes: SA1520

19. NTP:pyruvate O2-phosphotransferase (R02320), EC 2.7.1.40
   Nucleoside triphosphate + Pyruvate <=> NDP + Phosphoenolpyruvate  (cytosol)
   Genes: SA1520

20. ATP:oxaloacetate carboxy-lyase (transphosphorylating) (R00341), EC 4.1.1.49
   ATP + Oxaloacetate <=> ADP + Phosphoenolpyruvate + CO2  (cytosol)
   Genes: SA1609

21. Pyruvate:carbon-dioxide ligase (ADP-forming) (R00344), EC 6.4.1.1
   ATP + Pyruvate + HCO3- <=> ADP + Orthophosphate + Oxaloacetate  (cytosol)
   Genes: SA0963

22. (S)-malate:NAD+ oxidoreductase (R00342), EC 1.1.1.37, 1.1.1.299
   (S)-Malate + NAD+ <=> Oxaloacetate + NADH + H+  (cytosol)

23. (S)-Malate:(acceptor) oxidoreductase (R01257), EC 1.1.5.4
   (S)-Malate + FAD <=> FADH2 + Oxaloacetate  (cytosol)
   Genes: SA2155 or SA2400

24. Acetyl-CoA:acetyl-CoA C-acetyltransferase (R00238), EC 2.3.1.9, 2.3.1.16
   2 Acetyl-CoA <=> CoA + Acetoacetyl-CoA  (cytosol)
   Genes: SA0342 or SA0534 or SA0223

25. 3-Carboxy-3-hydroxy-4-methylpentanoate 3-methyl-2-oxobutanoate-lyase (R01213), EC 2.3.3.13
   alpha-Isopropylmalate + CoA <=> Acetyl-CoA + 3-Methyl-2-oxobutanoic acid + H2O  (cytosol)
   Genes: SA1862

26. Acetyl-CoA:carbon-dioxide ligase (ADP-forming) (R00742), EC 6.4.1.2
   ATP + Acetyl-CoA + HCO3- <=> ADP + Orthophosphate + Malonyl-CoA  (cytosol)
   Genes: SA1357 or SA1434 or SA1522 or SA1523

27. (R)-Lactaldehyde:NAD+ oxidoreductase (R02527), EC 1.1.1.78, 1.1.1.79
   (R)-Lactaldehyde + NAD+ <=> Methylglyoxal + NADH + H+  (cytosol)

28. (R)-S-Lactoylglutathione methylglyoxal-lyase (isomerizing) (R02530), EC 4.4.1.5
   (R)-S-Lactoylglutathione <=> Glutathione + Methylglyoxal  (cytosol)

29. S-(2-Hydroxyacyl)glutathione hydrolase (R01736), EC 3.1.2.6
   (R)-S-Lactoylglutathione + H2O <=> Glutathione + (R)-Lactate  (cytosol)
   Genes: SA1375

30. (S)-lactaldehyde:NAD+ oxidoreductase (R01446), EC 1.2.1.22
   (S)-Lactaldehyde + NAD+ + H2O <=> (S)-Lactate + NADH + H+  (cytosol)

31. (S)-Malate hydro-lyase (R01082), EC 4.2.1.2
   (S)-Malate <=> Fumarate + H2O  (cytosol)
   Genes: SA1669

Genes: SA0232, SA2395, SA1524, SA2155, SA2400, SA0143, SA0162, SA1736, SA1924, SA0943-1, SA0944, SA1859, SA1860, SA2008, SA0945, SA0342, SA0534, SA0223, SA0218, SA0545, SA1862, SA1520, SA1533, SA1375, SA1236, SA1609, SA1669, SA1554, SA2402, SA0963, SA1357, SA1434, SA1522, SA1523